Regulon: Rv1404 regulon
Organism: Mycobacterium tuberculosis H37Rv
Source: CoryneRegNet 7
Regulator gene: transcriptional regulator

Activated targets (2):
- Rv1404, transcriptional regulator: site ATACCGCTGGTGGAGACTA, experimental (Minch et al. 2015), PMID 25581030
- Rv1730c, penicillin-binding protein: site TCGCCGTGGAA, experimental (Minch et al. 2015), PMID 25581030

Repressed targets (8):
- PE_PGRS9 (Rv0746), PE-PGRS family protein PE_PGRS9: experimental (Minch et al. 2015), PMID 25581030
- Rv1375, hypothetical protein: site AACTATTGCACATACAGATAAT, experimental (Minch et al. 2015), PMID 25581030
- PE15 (Rv1386), PE family protein PE15: experimental (Minch et al. 2015), PMID 25581030
- PE_PGRS26 (Rv1441c), PE-PGRS family protein PE_PGRS26: experimental (Minch et al. 2015), PMID 25581030
- gabD2 (Rv1731), succinate-semialdehyde dehydrogenase: experimental (Minch et al. 2015), PMID 25581030
- vapC20 (Rv2549c), ribonuclease VapC20: experimental (Minch et al. 2015), PMID 25581030
Operon starting at Rv2549c
  - vapB20 (Rv2550c), antitoxin VapB20: experimental (Minch et al. 2015), PMID 25581030
- Rv2956, hypothetical protein: site TCGACGTCGGAGCCAACGT, experimental (Minch et al. 2015), PMID 25581030
